One subsystem of Oliveira2022 - GSM Model of the Xylella fastidiosa’s_iMS508 (BioModels MODEL2205020002), a genome-scale metabolic model of Xylella fastidiosa: 13 reactions and 16 genes.

reaction | equation | compartment | EC | gene rule | PMID
10-Formyltetrahydrofolate+H2O=>Formate+Tetrahydrofolate | 10-Formyltetrahydrofolate + H2O → Tetrahydrofolate + Formate | cytoplasmic | 3.5.1.10 | B9J09_RS06025 | -
Glycine+Tetrahydrofolate+NAD+=>5,10-Methylenetetrahydrofolate+Ammonia+CO2+NADH+H+ | Tetrahydrofolate + Glycine + NAD+ → 5,10-Methylenetetrahydrofolate + Ammonia + CO2 + NADH + H+ | cytoplasmic | 1.4.4.2, 2.1.2.10, 1.8.1.4 | (B9J09_RS07840 and gcvT and B9J09_RS10170) or (B9J09_RS07840 and gcvT and B9J09_RS07125) | -
5,10-Methylenetetrahydrofolate+Glycine+H2O<=>Tetrahydrofolate+L-Serine | 5,10-Methylenetetrahydrofolate + Glycine + H2O ⇌ L-Serine + Tetrahydrofolate | cytoplasmic | 2.1.2.1 | B9J09_RS09855 | -
ATP+Acetate+CoA<=>AMP+Diphosphate+Acetyl-CoA | Acetate + CoA + ATP ⇌ Diphosphate + AMP + Acetyl-CoA | cytoplasmic | 6.2.1.1 | B9J09_RS03670 | -
Acetyl-CoA+H2O+Oxaloacetate=>Citrate+CoA | Oxaloacetate + H2O + Acetyl-CoA → CoA + Citrate | cytoplasmic | 2.3.3.16 | gltA | -
Citrate<=>cis-Aconitate+H2O | Citrate ⇌ cis-Aconitate + H2O | cytoplasmic | 4.2.1.3 | B9J09_RS01290 or B9J09_RS01305 or B9J09_RS08440 | -
Isocitrate<=>cis-Aconitate+H2O | Isocitrate ⇌ cis-Aconitate + H2O | cytoplasmic | 4.2.1.3 | B9J09_RS01290 or B9J09_RS01305 or B9J09_RS08440 | -
2-Phosphoglycolate+H2O=>Glycolate+Orthophosphate | 2-Phosphoglycolate + H2O → Glycolate + Orthophosphate | cytoplasmic | 3.1.3.18 | gph | -
2Hydrogenperoxide<=>Oxygen+2H2O | 2 Hydrogen peroxide ⇌ Oxygen + 2 H2O | cytoplasmic | 1.11.1.21, 1.11.1.6 | katG | -
ATP+L-Glutamate+Ammonia=>ADP+Orthophosphate+L-Glutamine | Ammonia + ATP + L-Glutamate → L-Glutamine + ADP + Orthophosphate | cytoplasmic | 6.3.1.2 | B9J09_RS05975 | -
4-Hydroxy-2-oxoglutarate<=>Pyruvate+Glyoxylate | 4-Hydroxy-2-oxoglutarate ⇌ Glyoxylate + Pyruvate | cytoplasmic | 4.1.3.16, 4.1.3.42 | B9J09_RS09345 | -
(S)-Malate+NAD+<=>Oxaloacetate+NADH+H+ | (S)-Malate + NAD+ ⇌ Oxaloacetate + NADH + H+ | cytoplasmic | 1.1.1.299, 1.1.1.37 | B9J09_RS08665 | -
2-Phosphoglycolate+H2O=>Glycolate+Orthophosphate | H2O + 2-Phosphoglycolate → Orthophosphate + Glycolate | periplasmic | 3.1.3.18 | gph | -

Genes: B9J09_RS06025, B9J09_RS03670, B9J09_RS07840, gcvT, B9J09_RS10170, B9J09_RS07125, B9J09_RS01290, B9J09_RS01305, B9J09_RS08440, gltA, gph, katG, B9J09_RS05975, B9J09_RS09345, B9J09_RS09855, B9J09_RS08665

Subsystem: Glyoxylate and dicarboxylate metabolism